Organism: Homo sapiens
Category: Metabolite Pathway / Drug Action

## Description
Trandolapril (trade name: Mavik) belongs to the class of drugs known as angiotensin-converting enzyme (ACE) inhibitors and is used primarily to lower high blood pressure (hypertension). This drug can also be used in the treatment of congestive heart failure and type II diabetes. Trandolapril is a prodrug which, following oral administration, undergoes biotransformation in vivo into its active form trandolaprilat via cleavage of its ester group by the liver. Angiotensin-converting enzyme (ACE) is a component of the body's renin–angiotensin–aldosterone system (RAAS) and cleaves inactive angiotensin I into the active vasoconstrictor angiotensin II. ACE (or kininase II) also degrades the potent vasodilator bradykinin. Consequently, ACE inhibitors decrease angiotensin II concentrations and increase bradykinin concentrations resulting in blood vessel dilation and thereby lowering blood pressure.

## Proteins
Angiotensinogen (AGT, P01019); Angiotensin-converting enzyme (ACE, P12821); Renin (REN, P00797)

## Metabolites
Angiotensin I; Angiotensin II; Trandolapril; Trandolaprilat

## Steps
1. Transport: Angiotensin-converting enzyme (ACE) => Angiotensin-converting enzyme (ACE)
2. Transport: Angiotensinogen (AGT) => Angiotensinogen (AGT)
3. Angiotensinogen (AGT) => Unknown + Angiotensin I; catalysed by Renin (REN); EC 3.4.23.15
4. Angiotensin I => Angiotensin II; catalysed by Angiotensin-converting enzyme (ACE)
5. Transport: Renin (REN) => Renin (REN)
6. Trandolapril => Trandolaprilat
7. Transport: Trandolaprilat => Trandolaprilat [Extracellular Space]

## Regulation
Inhibition (-): Trandolaprilat Inhibition of ACE; Angiotensin-converting enzyme (ACE) [Extracellular Space]; Trandolaprilat [Extracellular Space]

## Linked pathways
Trandolaprilat Inhibition of ACE

## References
PMID 7525196, PMID 1649623, PMID 10769174, PMID 10969042, PMID 6324167, PMID 3530608, PMID 6391881, PMID 6089875, PMID 2924688, PMID 1692023, PMID 29190205, PMID 23886814, PMID 24459521, PMID 19427492

Pathway: Trandolapril Action Pathway (SMP0000157, PW000235)